Reaction catalysed:
- D-glucuronate + ATP = 1-phospho-alpha-D-glucuronate + ADP + H(+)
Rhea reactions: D-glucuronate + ATP = 1-phospho-alpha-D-glucuronate + ADP + H(+) (RHEA:17005)
Cofactors recorded on its proteins: Mg(2+) (2), Mn(2+) (2), Co(2+) (2)

Swiss-Prot proteins (2 in 1 organisms):
- Arabidopsis thaliana (Mouse-ear cress): GLCAK1 (Q93ZC9), GLCAK2 (Q9LY82)

This is EC 2.7.1.43, glucuronokinase.
Class: Transferases (EC 2.-.-.-) > Transferring phosphorus-containing groups (EC 2.7.-.-) > Phosphotransferases with an alcohol group as acceptor (EC 2.7.1.-)
